MNXR148756: Acyl-[acyl-carrier protein]:D-galactosylacylglycerol O-acyltransferase

Reaction: Acyl-[acyl-carrier protein] (MNXM729096) + Galbeta1->3acyl1Gro (MNXM730720) = ACP (MNXM740696) + MGDG (MNXM741363)
Not balanced or not checked.
EC numbers: 2.3.1.141 (galactosylacylglycerol O-acyltransferase)

The same reaction in each source database:
- ModelSEED rxn06703 (Acyl-[acyl-carrier protein]:D-galactosylacylglycerol O-acyltransferase; Acyl-[acyl-carrier protein]:D-galactosylacylglycerol; O-acyltransferase; R04473): Galbeta1->3acyl1Gro + Acyl-[acyl-carrier protein] = ACP + MGDG
